Cell type: Lateral root primordium, tissue not stated
Species: Oryza sativa
Database: GreenCells
Tissue: tissue not stated

Published markers (1):
- LOC_Os05g24550: -; PCMDB
